17 reactions in ModelSEED biochemistry, ordered through shared intermediates.

1. rxn09475 | acyl-CoA oxidase | O2 + strcoa => H2O2 + (2E)-Octadecenoyl-CoA | EC 1.3.3.6
2. rxn09476 | acyl-CoA oxidase | O2 + Palmitoyl-CoA => H2O2 + (2E)-Hexadecenoyl-CoA | EC 1.3.3.6
3. rxn09477 | acyl-CoA oxidase | O2 + Myristoyl-CoA => H2O2 + (2E)-Tetradecenoyl-CoA | EC 1.3.3.6
4. rxn09478 | acyl-CoA oxidase | O2 + Lauroyl-CoA => H2O2 + (2E)-Dodecenoyl-CoA | EC 1.3.3.6
5. rxn09479 | acyl-CoA oxidase | O2 + Decanoyl-CoA => H2O2 + (2E)-Decenoyl-CoA | EC 1.3.3.6
6. rxn16867 | LCHAD | NAD + L-3-HYDROXYACYL-COA <=> NADH + H+ + 3-KETOACYL-COA | EC 1.1.1.211, 1.1.1.35
7. rxn19050 | RXN-12669.c | O2 + Octanoyl-CoA => H2O2 + (2E)-Octenoyl-CoA | EC 1.3.3.6
8. rxn19057 | 2,3,4-saturated fatty acyl-CoA synthetase | ATP + CoA + CPD66-39 <=> PPi + AMP + Saturated-Fatty-Acyl-CoA | EC 6.2.1.3
9. rxn19961 | 3-ketothiolase | Acetyl-CoA + Saturated-Fatty-Acyl-CoA <=> CoA + 3-KETOACYL-COA | EC 2.3.1.16
10. rxn19657 | long-chain enoyl coenzyme A hydratase | L-3-HYDROXYACYL-COA <=> H2O + TRANS-D2-ENOYL-COA | EC 4.2.1.150, 4.2.1.17, 4.2.1.74
11. rxn31221 | acyl-CoA oxidase | O2 + Butyryl-CoA => H2O2 + Crotonyl-CoA | EC 1.3.3.6
12. rxn31260 | acyl-CoA oxidase | O2 + Hexanoyl-CoA => H2O2 + (2E)-Hexenoyl-CoA | EC 1.3.3.6
13. rxn35686 | acyl-CoA oxidase | O2 + Behenoyl-CoA => H2O2 + (2E)-docosenoyl-CoA | EC 1.3.3.6
14. rxn35687 | acyl-CoA oxidase | O2 + Lignoceroyl-CoA => H2O2 + (2E)-lignocerenoyl-CoA | EC 1.3.3.6
15. rxn35688 | acyl-CoA oxidase | O2 + Icosanoyl-CoA => H2O2 + (2E)-arachidoenoyl-CoA | EC 1.3.3.6
16. rxn35689 | acyl-CoA oxidase | O2 + cerotoyl-CoA => H2O2 + (2E)-cerotenoyl-CoA | EC 1.3.3.6
17. rxn21320 | RXN-11026.c | O2 + Saturated-Fatty-Acyl-CoA <=> H2O2 + TRANS-D2-ENOYL-COA | EC 1.3.3.6

These steps belong to the MetaCyc pathway fatty acid β-oxidation II (peroxisome).
Classes: Fatty Acid Degradation; Fatty Acid and Lipid Degradation; Generation of Precursor Metabolite and Energy; Degradation/Utilization/Assimilation
Contained in: superpathway of glyoxylate cycle and fatty acid degradation; fatty acid β-oxidation VI (peroxisome)